Ligand: CFC1
Organism: Homo sapiens
Protein name: Cryptic protein

Receptors in cell-cell communication lists:
- ACVR1B (Activin receptor type-1B): listed by CellTalkDB, LIANA consensus, LRdb, NicheNet v2, OmniPath ligrecextra; PMID 32196115
- ACVR2A (Activin receptor type-2A): listed by CellTalkDB, LIANA consensus, LRdb, NicheNet v2, OmniPath ligrecextra; PMID 32196115
- SMAD3 (SMAD family member 3): listed by CellTalkDB, LRdb, OmniPath ligrecextra; PMID 32196115